WDR49 (Homo sapiens): relations recorded in Comparative Toxicogenomics Database

WDR49 is affected by Arsenic [PMID 25304211]; Licochalcone B [PMID 33647349]; aflatoxin B1 [PMID 30157460]; cadmium atom [PMID 35301059]; graphene oxide [PMID 29348435]; thimerosal [PMID 27188386].